A KEGG ortholog group

Pathways
* Other types of O-glycan biosynthesis (map00514)

Functional classification
* KEGG Orthology (KO) > Brite Hierarchies > Protein families: metabolism > Glycosyltransferases
* Glycosyltransferases > Glycan extension > O-Glycan

Name of this ortholog: arabinosyltransferase
KEGG ortholog K20783
Symbol: RRA
EC: 2.4.2.-

Genes in model organisms
* Arabidopsis thaliana (thale cress): RRA3, RRA2, RRA1
* Oryza sativa japonica (Japanese rice): 4343755

Cross-references
* CAZy: GT77

References
* Egelund J et al. Molecular characterization of two Arabidopsis thaliana glycosyltransferase mutants, rra1 and rra2, which have a reduced residual arabinose content in a polymer tightly associated with the cellulosic wall residue. Plant Mol Biol 64:439-51 (2007) doi:10.1007/s11103-007-9162-y
* Velasquez SM et al. Low Sugar Is Not Always Good: Impact of Specific O-Glycan Defects on Tip Growth in Arabidopsis. Plant Physiol 168:808-13 (2015) doi:10.1104/pp.114.255521
